The Transcriptional Response of Skin to Fluorescent Light Exposure in Viviparous (Xiphophorus) and Oviparous (Danio, Oryzias) Fishes.
The Transcriptional Response of Skin to Fluorescent Light Exposure in Viviparous (Xiphophorus) and Oviparous (Danio, Oryzias) Fishes. Mikki Boswell, et al. Comp Biochem Physiol C Toxicol Pharmacol. ;208:77-86. PMC5889750, F10

Both medaka (A) and zebrafish (B) up-modulate the complement signaling pathway (IPA z-score 2.4 in medaka and 2.0 in zebrafish) in skin following FL exposure; however, only zebrafish induce both the classical complement pathway (yellow box) and the alternate pathway whereas medaka only utilizes the alternate pathway. In each plot, molecules shaded in green represent down modulated transcripts and molecules shaded in red represent up-modulated transcripts (Fold Change see ). Functions shaded in blue are predicted to be suppressed and in orange are induced.

Candidate Homo sapiens genes, from OCR of the figure and alias matching: C1S, C2, C4A
